coptisine
Homo sapiens, Comparative Toxicogenomics Database, MeSH C034384

Coptisine results in decreased expression of protein:
- CCNB1, CDC25A, CDK1, E2F4, E2F7, NFYA, NFYB (PMID 38795876)

Coptisine analog results in decreased expression of protein:
- BCL2, CDK2, CDK4, CDK6 (PMID 30472432)

Coptisine analog results in increased cleavage of protein:
- CASP3, CASP9 (PMID 30472432)

Coptisine results in increased expression of mRNA:
- CHEK1, KLF4 (PMID 38795876)

Coptisine analog results in decreased phosphorylation of protein:
- AKT1 (PMID 30472432)

Coptisine analog results in increased expression of protein:
- BAX (PMID 30472432)

Coptisine results in increased expression of protein:
- CHEK1 (PMID 38795876)

Coptisine results in decreased expression of mRNA:
- E2F7 (PMID 38795876)

Interactions in context:
- E2F7 protein inhibits the reaction [coptisine results in decreased expression of CCNB1 protein] (PMID 38795876)
- prexasertib inhibits the reaction [coptisine results in decreased expression of CCNB1 protein] (PMID 38795876)
- E2F7 protein inhibits the reaction [coptisine results in decreased expression of CDC25A protein] (PMID 38795876)
- E2F7 protein inhibits the reaction [coptisine results in decreased expression of CDK1 protein] (PMID 38795876)
- prexasertib inhibits the reaction [coptisine results in decreased expression of CDK1 protein] (PMID 38795876)
- E2F7 protein inhibits the reaction [coptisine results in increased expression of CHEK1 protein] (PMID 38795876)
- coptisine inhibits the reaction [E2F4 protein binds to E2F7 promoter] (PMID 38795876)
- coptisine inhibits the reaction [NFYA protein binds to E2F7 promoter] (PMID 38795876)
- coptisine inhibits the reaction [NFYB protein binds to E2F7 promoter] (PMID 38795876)

Effects on cell and tissue processes:
- coptisine analog results in increased apoptotic process, in A549 Cells (PMID 30472432)
- coptisine analog results in decreased cell growth, in HCT116 Cells (PMID 30472432)
- coptisine analog results in decreased cell growth, in Hep G2 Cells (PMID 30472432)
- coptisine analog results in decreased cell growth, in Stomach, Cell Line, Tumor (PMID 30472432)
- coptisine analog results in decreased cell growth, in Breast, Cell Line, Tumor (PMID 30472432)
- coptisine analog results in decreased cell growth, in A549 Cells (PMID 30472432)
- coptisine results in decreased cell population proliferation, in Hep G2 Cells (PMID 38795876)
- coptisine results in decreased cell population proliferation, in Hepatocytes, Cell Line, Tumor (PMID 38795876)
- E2F7 protein inhibits the reaction [coptisine results in decreased cell population proliferation], in Hep G2 Cells (PMID 38795876)
- E2F7 protein inhibits the reaction [coptisine results in decreased cell population proliferation], in Hepatocytes, Cell Line, Tumor (PMID 38795876)
- coptisine results in decreased cellular metabolic process, in Hep G2 Cells (PMID 38795876)
- coptisine results in decreased cellular metabolic process, in Hepatocytes, Cell Line, Tumor (PMID 38795876)
- E2F7 protein inhibits the reaction [coptisine results in decreased cellular metabolic process], in Hep G2 Cells (PMID 38795876)
- E2F7 protein inhibits the reaction [coptisine results in decreased cellular metabolic process], in Hepatocytes, Cell Line, Tumor (PMID 38795876)
- [coptisine affects mitotic cell cycle process] which results in increased G2/M transition of mitotic cell cycle, in Hep G2 Cells (PMID 38795876)
- [coptisine affects mitotic cell cycle process] which results in increased G2/M transition of mitotic cell cycle, in Hepatocytes, Cell Line, Tumor (PMID 38795876)
- E2F7 protein inhibits the reaction [[coptisine affects mitotic cell cycle process] which results in increased G2/M transition of mitotic cell cycle], in Hep G2 Cells (PMID 38795876)
- E2F7 protein inhibits the reaction [[coptisine affects mitotic cell cycle process] which results in increased G2/M transition of mitotic cell cycle], in Hepatocytes, Cell Line, Tumor (PMID 38795876)
- prexasertib inhibits the reaction [[coptisine affects mitotic cell cycle process] which results in increased G2/M transition of mitotic cell cycle], in Hep G2 Cells (PMID 38795876)
- coptisine affects mitotic cell cycle process, in Hep G2 Cells (PMID 38795876)
- coptisine affects mitotic cell cycle process, in Hepatocytes, Cell Line, Tumor (PMID 38795876)
- coptisine analog results in increased negative regulation of mitotic cell cycle, in A549 Cells (PMID 30472432)
- coptisine analog affects regulation of mitochondrial membrane potential, in A549 Cells (PMID 30472432)
